Reaction: H+ + NADPH + 6-Deoxy-D-glucose <-> NADP+ + 6-Deoxy-D-sorbitol (SABIO-RK)

Bos taurus: aldehyde reductase (EC 1.1.1.21).
  H+ + 6-Deoxy-D-glucose + NADPH => 6-Deoxy-D-sorbitol + NADP+; rate law Michaelis-Menten; pH 7.2, 27 °C; Km(6-Deoxy-D-sorbitol) 1.96e-05 ± 3.2e-06 M, kcat/Km(6-Deoxy-D-glucose) 9783 ± 1200 M^-1 s^-1, concentration(6-Deoxy-D-glucose) 0 to 0.196 M, Km(6-Deoxy-D-sorbitol) 0.0098 ± 0.0016 M, concentration(NADPH) 0.00016 M, kcat 0.1917 ± 0.006667 s^-1